L-galactose dehydrogenase (LGALDH, UniProt O81884)

Organism: Arabidopsis thaliana
EC: 1.1.1.316

Reactions catalysed
L-Galactose + NAD => L-galactono-1,4-lactone + NADH + Hydrogen Ion

Function
L-galactose dehydrogenase is an enzyme found in the cytosol that catalyzes a reaction in ascorbate metabolism whereby L-galactose is converted into L-galactono-1,4-lactone.